trigalacturonate (cpd22633) in ModelSEED biochemistry

formula C18H21O18, charge -3, mass 546.0; SMILES O=C([O-])C1=C[C@H](O)[C@@H](O)[C@@H](O[C@@H]2[C@H](O)[C@@H](O)[C@@H](O[C@@H]3[C@H](O)[C@@H](O)C(O)O[C@@H]3C(=O)[O-])O[C@@H]2C(=O)[O-])O1; InChIKey OJSLFVXSYWEYPC-KPCFHAMBSA-K

MetaCyc CPD-10309

Formed in:
- H2O [inside] + ATP [inside] + trigalacturonate [outside] => ADP [inside] + Phosphate [inside] + H+ [inside] + trigalacturonate [inside] (rxn18488, EC 3.6.3.18)
- trigalacturonate [outside] <=> trigalacturonate [inside] (rxn29382)
- H+ [outside] + trigalacturonate [outside] <=> H+ [inside] + trigalacturonate [inside] (rxn29555)
- H+ [inside] + trigalacturonate [outside] <=> H+ [outside] + trigalacturonate [inside] (rxn29832)
Consumed in:
- H2O + trigalacturonate <=> D-Galacturonate + 4-(4-Deoxy-alpha-D-gluc-4-enuronosyl)-D-galacturonate (rxn21844, EC 4.2.2.-)